Ortholog: diaminopimelate dehydrogenase
KEGG ortholog K03340
Symbol: dapdh
EC: 1.4.1.16

Reactions catalysed
- meso-2,6-Diaminoheptanedioate + NADP+ + H2O <=> L-2-Amino-6-oxoheptanedioate + Ammonia + NADPH + H+ (R02755)

Pathways
- Lysine biosynthesis (map00300)
- Metabolic pathways (map01100)
- Biosynthesis of secondary metabolites (map01110)
- Biosynthesis of amino acids (map01230)

Modules
- Lysine biosynthesis, DAP dehydrogenase pathway, aspartate => lysine (M00526)

Functional classification
- Enzymes > 1. Oxidoreductases > 1.4  Acting on the CH-NH2 group of donors > 1.4.1  With NAD+ or NADP+ as acceptor > 1.4.1.16  diaminopimelate dehydrogenase

Cross-references
- GO: 0047850

References
- Misono H et al. Meso-alpha,epsilon-diaminopimelate D-dehydrogenase: distribution and the reaction product. J Bacteriol 137:22-7 (1979) PMID:762012
- Scapin G et al. Three-dimensional structure of meso-diaminopimelic acid dehydrogenase from Corynebacterium glutamicum. Biochemistry 35:13540-51 (1996) PMID:8885833
